2-deoxy-D-ribose degradation II

Organisms with evidence: Pseudomonas simiae, Homo sapiens, Enterococcus faecalis, Clostridium kluyveri, Cupriavidus necator, Metallosphaera sedula, Escherichia coli str. K-12 substr. MG1655, Cereibacter sphaeroides, Clostridium acetobutylicum ATCC 824, Methylibium petroleiphilum PM1, Saccharomyces cerevisiae, Arabidopsis thaliana, Methanothermococcus thermolithotrophicus, Sulfurisphaera tokodaii, Methylorubrum extorquens AM1
Source: MetaCyc
The source copy stores no step order; order and directions below are inferred from shared metabolites.

Reaction steps:
1. 2-deoxy-β-D-ribopyranose + 2 oxidized c-type cytochrome => 2-deoxy-ribono-1,5-lactone + 2 reduced c-type cytochrome + 2 H+ (EC 1.1.2.M2; RXN-20661)
   enzyme: 2-deoxy-D-ribose dehydrogenase [Pseudomonas simiae], encoded by C7A11_18885 (A0A1N7UDX6) + C7A11_18890 (A0A1N7UJP4); cofactors: cytidylyl molybdenum cofactor
2. 2-deoxy-ribono-1,5-lactone + H2O => 2-deoxy-D-ribonate + H+ (EC 3.1.1.-; RXN-20662)
   enzyme: 2-deoxy-ribono-1,5-lactonase [Pseudomonas simiae], encoded by PS417_07255 (A0A1N7TX40)
3. 2-deoxy-D-ribonate + NAD+ => 2-deoxy-3-dehydro-D-ribonate + NADH + H+ (EC 1.1.1.M55; RXN-20663)
   enzyme: 2-deoxy-D-ribonate dehydrogenase [Pseudomonas simiae], encoded by PS417_07245 (A0A1N7UEI0)
4. coenzyme A + acetoacetate + ATP => acetoacetyl-CoA + diphosphate + AMP (EC 6.2.1.16; ACETOACETATE--COA-LIGASE-RXN)
   enzyme: acetoacetate-CoA ligase, gene not recorded
   follows step 6
5. acetoacetyl-CoA + coenzyme A <=> 2 acetyl-CoA (EC 2.3.1.16, 2.3.1.9; ACETYL-COA-ACETYLTRANSFER-RXN)
   enzyme: acetyl-CoA C-acetyltransferase [Pseudomonas simiae], encoded by PS417_10515 (A0A1N7U0F8)
   enzyme: acetyl-CoA acetyltransferase [Homo sapiens], encoded by ACAT1 (P24752); activated by Na+ (allosteric), K+ (allosteric)
   enzyme: acetyl-CoA C-acetyltransferase [Enterococcus faecalis], encoded by mvaE (Q9FD70); inhibited by coenzyme A (competitive)
   enzyme: acetyl-CoA acetyltransferase [Clostridium kluyveri], encoded by thlA1 (A5N3I5); cofactors: L-selenomethionine
   enzyme: acetyl-CoA C-acetyltransferase, gene not recorded (protein acetyl-CoA C-acetyltransferase monomer)
   enzyme: acetyl-CoA acetyltransferase [Cupriavidus necator], encoded by phbA (H16_A1438)
   enzyme: acetyl-CoA C-acetyltransferase [Cupriavidus necator], encoded by bktB (H16_A1445)
   enzyme: acetoacetyl-CoA β-ketothiolase [Metallosphaera sedula], encoded by Msed_0656 (A4YEH9)
   enzyme: acetoacetyl-CoA thiolase, gene not recorded
   enzyme: acetyl-CoA acetyltransferase [Escherichia coli], encoded by atoB (b2224); inhibited by acetoacetyl-CoA; located in cytosol
   enzyme: acetyl-CoA acetyltransferase [Cereibacter sphaeroides], encoded by phaA (Q3IZW1)
   enzyme: acetyl-CoA acetyltransferase [Homo sapiens], encoded by ACAT2 (Q9BWD1)
   enzyme: acetyl-CoA acetyltransferase [Clostridium acetobutylicum], encoded by thl (CA_C2873); inhibited by iodoacetamide, 5,5'-dithio-bis-2-nitrobenzoate, coenzyme A (competitive), ATP, butanoyl-CoA; located in cytosol
   enzyme: acetyl-CoA C-acetyltransferase [Methylibium petroleiphilum PM1], encoded by Mpe_A3367 (A2SL81)
   enzyme: acetyl-CoA acetyltransferase [Saccharomyces cerevisiae], encoded by ERG10 (YPL028W); located in cytoplasm
   enzyme: acetyl-CoA acetyltransferase [Arabidopsis thaliana], encoded by AACT2, AACT1
   enzyme: acetyl-CoA acetyltransferase [Methanothermococcus thermolithotrophicus], encoded by mvaE (A0A384E138)
6. acetyl-CoA + 2-deoxy-3-dehydro-D-ribonate => acetoacetate + (R)-glyceroyl-CoA (EC 2.3.1.-; RXN-20664)
   enzyme: 2-deoxy-3-dehydro-D-ribonate cleavage enzyme [Pseudomonas simiae], encoded by PS417_07250 (A0A1N7U6D8)
   follows step 3
7. (R)-glyceroyl-CoA + H2O => (R)-glycerate + coenzyme A + H+ (EC 3.1.2.-; RXN-20665)
   no enzyme is linked to this step in the database
8. (R)-glycerate + ATP => H+ + 2-phospho-D-glycerate + ADP (EC 2.7.1.165; GKI-RXN)
   enzyme: glycerate 2-kinase [Escherichia coli], encoded by glxK (b0514), garK (b3124); located in cytosol
   enzyme: glycerate 2-kinase, gene not recorded; activated by ammonium (allosteric), K+ (allosteric)
   enzyme: glycerate 2-kinase [Pseudomonas simiae], encoded by PS417_13970 (A0A1N7UI49)
   enzyme: glycerate 2-kinase, gene not recorded
   enzyme: glycerate 2-kinase [Sulfolobus tokodaii], encoded by ST2037 (STK_20370); cofactors: Co2+
   enzyme: glycerate 2-kinase [Methylobacterium extorquens], encoded by gckA; located in cytosol

Genes (25): C7A11_18885, C7A11_18890, PS417_07255, PS417_07245, PS417_10515, ACAT1, mvaE, thlA1, phbA, bktB, Msed_0656, atoB, phaA, ACAT2, thl, Mpe_A3367, ERG10, AACT2, AACT1, PS417_07250, glxK, PS417_13970, garK, ST2037, gckA

Identifier: PWY-8058
Synonyms: deoxyribose degradation II
Pathway class: 2-Deoxy-D-ribose Degradation
Expected taxonomic range: Bacteria
